estradiol biosynthesis II

Organisms with evidence: Homo sapiens
Source: MetaCyc
The source copy stores no step order; order and directions below are inferred from shared metabolites.

Identifier: PWY-7306
Synonyms: estrogen biosynthesis II
Pathway class: Hormone, Neurotransmitter, and Signaling Molecule Biosynthesis
Part of: superpathway of steroid hormone biosynthesis
Expected taxonomic range: Vertebrata

Reactions in order:
1. testosterone + a reduced [NADPH-hemoprotein reductase] + oxygen => 19-hydroxytestosterone + an oxidized [NADPH-hemoprotein reductase] + H2O (RXN66-347)
   enzyme: testosterone 19-hydroxylase [Homo sapiens], encoded by CYP19A1 (P11511); located in membrane
2. 19-hydroxytestosterone + a reduced [NADPH-hemoprotein reductase] + oxygen => 19-oxo-testosterone + an oxidized [NADPH-hemoprotein reductase] + 2 H2O (RXN66-348)
   enzyme: 19-hydroxytestosterone 19-dehydrogenase [Homo sapiens], encoded by CYP19A1 (P11511); located in membrane
3. 19-oxo-testosterone + oxygen + a reduced [NADPH-hemoprotein reductase] => 17β-estradiol + H2O + formate + an oxidized [NADPH-hemoprotein reductase] + H+ (RXN66-349)
   enzyme: 19-oxotestosterone 2-βhydroxylase [Homo sapiens], encoded by CYP19A1 (P11511); located in membrane

Genes (1): CYP19A1
